Automatic matches of the figure's words to Homo sapiens gene names (unchecked): DUSP10, DUSP8, JUN, DUSP5, FOS, GADD45G, BDNF, HSPB1, GADD45B, DUSP6, NR4A1, DUSP2, LINC00324
Automatic matches of the figure's words to Mus musculus gene names (unchecked): Dusp10, Dusp8, Jun, Dusp5, Fos, Gadd45g, Jund, Bdnf, Hspb1, Gadd45b, Dusp6, Nr4a1, Dusp2

Caption: Constructed ceRNA networks based on the selected vital genes related to the MAPK signaling pathway: (a) the circRNA-miRNA-mRNA network and (b) lncRNA-miRNA-mRNA network. Purple diamonds represent circRNAs, yellow triangles represent lncRNAs, green nodes represent miRNAs, and red frames represent mRNAs.
Paper: Changing Expression Profiles and Inclination to Competing Endogenous RNA Networks on MAPK Signaling Pathways of Human Adipose-Derived Stem Cells in a Direct Current Electric Field. Mingzhu Jin, et al. Biomed Res Int. 2020;2020:7134719. PMC7666630, F4
Pathway figure: Constructed ceRNA networks based on the selected vital genes related to the MAPK signaling pathway: (a) the circRNA-miRNA-mRNA network and (b) lncRNA-miRNA-mRNA network
